Regulon: zraR regulon
Organism: Escherichia coli str. K-12 substr. MG1655
Source: Abasy Atlas
Regulator gene: b4004, DNA-binding transcriptional activator ZraR

Activated targets (3):
- zraS (b4003), ZraS sensory histidine kinase: strong evidence
- zraR (b4004), ZraR transcriptional activator: strong evidence
- zraP (b4002), zinc homeostasis protein: strong evidence
